G-protein coupled receptor 109A (gene GPR109A, UniProt Q8TDS4, HMDBP02825, locus 12q24.31); also called G-protein coupled receptor HM74A, Niacin receptor 1, Nicotinic acid receptor

Organism: Homo sapiens
Type: enzyme
Location: Cell membrane; Multi-pass membrane protein
General function: Involved in G-protein coupled receptor protein signaling pathway
Specific function: Acts as a high affinity receptor for both nicotinic acid (also known as niacin) and (D)-beta-hydroxybutyrate and mediates increased adiponectin secretion and decreased lipolysis through G(i)-protein-mediated inhibition of adenylyl cyclase. This pharmacological effect requires nicotinic acid doses that are much higher than those provided by a normal diet. Mediates nicotinic acid-induced apoptosis in mature neutrophils. Receptor activation by nicotinic acid results in reduced cAMP levels which may affect activity of cAMP-dependent protein kinase A and phosphorylation of target proteins, leading to neutrophil apoptosis. The rank order of potency for the displacement of nicotinic acid binding is 5- methyl pyrazole-3-carboxylic acid = pyridine-3-acetic acid > acifran > 5-methyl nicotinic acid = acipimox >> nicotinuric acid = nicotinamide
Domains: 7tm_1 (PF00001)

Associated metabolites:
Nicotinic acid (PMID 12522134, 12646212, 15580557, 16018973, 16099840); Acifran; Acipimox

Gene Ontology:
Component: cell part; integral to membrane; membrane part; intrinsic to membrane
Function: purinergic nucleotide receptor activity, g-protein coupled; nucleotide receptor activity, g-protein coupled; g-protein coupled receptor activity; transmembrane receptor activity; receptor activity; signal transducer activity; molecular transducer activity
Process: signaling; signaling pathway; cell surface receptor linked signaling pathway; g-protein coupled receptor protein signaling pathway

References:
PMID 15489334, PMID 12044878, PMID 12522134, PMID 17932499